Altered, Transcription of genes by the androgen receptor leads to Feminisation or incomplete development, Primary and accessory male sex organs
Key event relationship 316, AOP-Wiki
Upstream event: Altered, Transcription of genes by the androgen receptor
Downstream event: Feminisation or incomplete development, Primary and accessory male sex organs

Part of:
- Androgen receptor antagonism leading to adverse effects in the male foetus (mammals) (AOP 19)